NAD(+) biosynthesis in Sclerotinia sclerotiorum (strain ATCC 18683 / 1980 / Ss-1) (White mold) (Whetzelinia sclerotiorum)

Class: Cofactor biosynthesis

Sub-pathway: quinolinate from L-kynurenine
Step 2 of 3: Kynureninase, gene bna5, UniProt A7ESB8, EC 3.7.1.3
  L-kynurenine + H2O = anthranilate + L-alanine + H(+) [RHEA:16813]
  3-hydroxy-L-kynurenine + H2O = 3-hydroxyanthranilate + L-alanine + H(+) [RHEA:25143]
  Cofactors: pyridoxal 5'-phosphate
  Location: Cytoplasm
  Evidence for the pathway: by sequence model
